ALDH3A1 (Homo sapiens): relations recorded in HumanCyc
Pathway Commons derived these pairs by rule from the database's reactions. Any PMIDs belong to those reactions, and may not test the pair.

ALDH3A1 catalyses a step that follows the step catalysed by AANAT [PMID 6884990, 8661026, 10722724, 12810727, 13084583]; ABHD5; ACAA1; ACOT1 [PMID 16940157]; ACOT2 [PMID 16940157]; ACOT4 [PMID 16940157]; ACOT7; ACOT8; ACOT9; ADH1B [PMID 2296157, 3466164, 6487654, 9823300, 10424772, 11762128 and 7 more]; AGPAT1 [PMID 838734, 6884990, 12810727]; AGPAT2 [PMID 6884990, 12810727]; AGPAT3; AGPAT4 [PMID 6884990, 12810727]; AGPAT5 [PMID 6884990, 12810727]; ALAS1 [PMID 2095458]; ALAS2 [PMID 2095458]; ALKBH1; ALKBH3; ALKBH4; ALKBH5; ALKBH7; AWAT1; AWAT2; BAAT [PMID 6884990, 9153233, 10092594, 10578051, 10817395, 10884298 and 10 more].
ALDH3A1 catalyses a step that follows the step catalysed by CAT [PMID 10666617, 12872997]; CERS1 [PMID 9872981]; CERS2 [PMID 18165233, 20110363]; CERS3 [PMID 22038835]; CERS4 [PMID 12912983]; CERS5 [PMID 16100120]; CERS6 [PMID 15823095, 25295788]; CHAT [PMID 6884990, 10861222, 12810727]; CLYBL [PMID 24334609]; COASY [PMID 6884990, 11579996, 11923312, 11946484, 12810727]; CPT1A [PMID 44, 1988962, 3955080, 6884990, 7551818, 7977144 and 33 more]; CPT1B [PMID 44, 1988962, 3955080, 6884990, 7551818, 7977144 and 33 more]; CPT1C [PMID 44, 1988962, 3955080, 6884990, 7551818, 7977144 and 32 more]; CPT2 [PMID 44, 1528846, 1988962, 3955080, 6884990, 7551818 and 33 more]; CRAT [PMID 12526798]; CROT [PMID 10486279]; CYP2E1 [PMID 8627510, 10620320, 12616643, 17084996, 17084997, 18845238 and 1 more]; CYP2G1P; DGAT1 [PMID 6884990, 11481335, 12810727]; DGAT2 [PMID 6884990, 11481335, 12810727]; DLAT [PMID 2198287]; ELOVL1 [PMID 23689133]; ELOVL2 [PMID 12371743]; ELOVL4 [PMID 6884990, 11138005, 12810727, 15189125, 18329855]; ELOVL5 [PMID 10970790].
ALDH3A1 catalyses a step that follows the step catalysed by ELOVL6 [PMID 11567032]; ELOVL7 [PMID 21959040]; FAR1 [PMID 15220348]; FAR2; FASN [PMID 2669958, 6884990, 7567999, 9759482, 11579996, 11756679 and 5 more]; GCAT; GLYAT; GLYATL1; GLYATL2; GNPAT [PMID 6884990, 9459311, 9536089, 12810727]; GNPNAT1 [PMID 6884990, 12810727]; GPAM; GPAT2; GPAT3; GPAT4 [PMID 6884990, 12810727]; HGSNAT; HIBCH [PMID 6884990, 8824301, 12810727, 13457352]; HMGCR [PMID 6833883, 6884990, 10698924, 12810727, 17015489, 18216769]; HMGCS1 [PMID 1358203, 6884990, 7913309, 12810727]; HMGCS2 [PMID 1358203, 6884990, 7893153, 12810727]; KAT2A [PMID 29211711]; LCLAT1; LPCAT1; LPCAT2; LPCAT3.
ALDH3A1 catalyses a step that follows the step catalysed by LPCAT4; LRAT; MBOAT1; MBOAT2; MBOAT7; MOGAT1 [PMID 6884990, 12810727]; MOGAT2 [PMID 6884990, 12810727]; MOGAT3; NAA20 [PMID 18570629]; NAA25 [PMID 18570629]; NAGS [PMID 7126172]; NAT1; NAT2; NAT8; NMT1; NMT2; SOAT1 [PMID 6884990, 8407899, 9020103, 9857049, 12810727, 15850387]; SOAT2 [PMID 6884990, 9756920, 12810727]; SPTLC1 [PMID 6884990, 9363775, 12810727]; SPTLC2 [PMID 6884990, 9363775, 12810727]; SPTLC3 [PMID 9363775]; SPTSSA [PMID 9363775].
ALDH3A1 catalyses a step that precedes the step catalysed by AANAT [PMID 10722724, 13084583]; ACAA1; ACACA [PMID 20952656]; ACACB [PMID 20952656]; ACAT1 [PMID 17371050]; ACAT2 [PMID 6884990, 12810727, 15733928]; ACOT12 [PMID 238571, 2901103, 6884990, 10843999, 12810727, 14086739]; CHAT [PMID 6884990, 10861222, 12810727]; CLYBL [PMID 24334609]; CRAT [PMID 12526798]; DLAT [PMID 2198287]; GCAT; GNPNAT1; HGSNAT; HMGCS1 [PMID 7913309]; HMGCS2 [PMID 7893153]; LPCAT1; LPCAT2; LRAT; NAA20 [PMID 18570629]; NAA25 [PMID 18570629]; NAGS [PMID 7126172]; NAT1; NAT2; NAT8.
ALDH3A1 catalyses a step that precedes the step catalysed by SLC33A1.